Relations of Homo sapiens MFSD10 in Comparative Toxicogenomics Database, through Pathway Commons

MFSD10 is affected by 17beta-estradiol [PMID 21826169]; Selenium [PMID 19244175]; aflatoxin B1 [PMID 22100608]; all-trans-retinoic acid [PMID 17218384, 33167477]; aristolochic acid A [PMID 33212167]; benzo[a]pyrene [PMID 27901495, 32234424]; bisphenol A [PMID 21826169]; cisplatin [PMID 27594783]; cyclosporin A [PMID 27989131]; deguelin [PMID 33512557]; hydrogen peroxide [PMID 18951874]; ozone [PMID 35430440]; paracetamol [PMID 29067470]; quercetin [PMID 21632981]; theophylline [PMID 18951874]; valproic acid [PMID 29154799].